UPF3B: pathway-derived functional interactions
Reactome functional interaction network. Organism: Homo sapiens.

- UPF3B acts on [catalysis, same complex, shared input] C9ORF78, CACTIN, DDX41, DHX8, FAM32A, FAM50A, LENG1, NKAP, NXF1, NXF2, NXT1, PRKRIP1, PRPF18, SDE2, SLU7, STEEP1.
- UPF3B acts on [catalysis, shared input] CWF19L2, GCFC2, TFIP11.
- UPF3B acts on and is acted on by [catalysis, same complex, shared input] DHX15.
- UPF3B is acted on by [activation, same complex, shared input] AAAS, NDC1, NUP107, NUP133, NUP153, NUP155, NUP160, NUP188, NUP205, NUP210, NUP214, NUP35, NUP37, NUP42, NUP43, NUP50, NUP54, NUP58, NUP62, NUP85, NUP88, NUP93, NUP98, POM121, POM121C, RAE1, RANBP2, SEC13, SEH1L, TPR.
- UPF3B is acted on by [activation] GLE1.
- UPF3B is acted on by [catalysis, same complex, shared input] ACIN1, ALYREF, AQR, BCAS2, BUD31, CCDC12, CDC40, CDC5L, CHERP, CLP1, CPSF6, CPSF7, CRNKL1, CTNNBL1, CWC15, CWC22, DDX39B, DDX46, DDX5, EFTUD2, EIF4A3, FUS, GTF2F1, GTF2F2, HNRNPA1, HNRNPA2B1, HNRNPA3, HNRNPC, HNRNPD, HNRNPF, HNRNPH1, HNRNPH2, HNRNPK, HNRNPL, HNRNPM, HNRNPR, HNRNPU, HSPA8, ISY1, MTREX, NCBP1, NCBP2, NUDT21, PCBP1, PCBP2, PCF11, PHF5A, PLRG1, PNN, POLR2A, POLR2B, POLR2C, POLR2D, POLR2E, POLR2F, POLR2G, POLR2H, POLR2I, POLR2J, POLR2K, POLR2L, PPIE, PPIL1, PPIL2, PPIL3, PQBP1, PRCC, PRPF19, PRPF8, PTBP1, PUF60, RBM10, RBM17, RBM22, RBMX, RNPS1, SAP18, SMNDC1, SNRNP200, SNRNP40, SNRPA1, SNRPB, SNRPB2, SNRPD1, SNRPD2, SNRPD3, SNRPE, SNRPF, SNRPG, SNRPN, SNW1, SRRM1, SRRM2, SRRT, SRSF1, SRSF10, SRSF11, SRSF12, SRSF2, SRSF3, SRSF4, SRSF5, SRSF6, SRSF7, SRSF8, SRSF9, TRA2B, U2SURP, WBP11, XAB2, YBX1, ZNF830.
- UPF3B is acted on by [catalysis, shared input] BUD13, CWC27, DDX42, DHX16, GPKOW, MFAP1, RBMX2, RNF113A, SF3A1, SF3A2, SF3A3, SF3B1, SF3B2, SF3B3, SF3B4, SF3B5, SF3B6, SNIP1.
- UPF3B is functionally linked, without direction, to [same complex, shared input] CASC3, CHTOP, CWC25, DDX39A, DHX35, DHX38, EIF4G1, ETF1, FAU, GPATCH1, GSPT1, GSPT2, MAGOH, MAGOHB, NSRP1, PABPC1, POLDIP3, PPIG, PPIL4, PPP2CA, PPP2R1A, PPP2R2A, PPWD1, RBM8A, RPL10, RPL10A, RPL11, RPL12, RPL13, RPL13A, RPL14, RPL15, RPL17, RPL18, RPL18A, RPL19, RPL21, RPL22, RPL23, RPL23A, RPL24, RPL26, RPL27, RPL27A, RPL28, RPL29, RPL3, RPL30, RPL31, RPL32, RPL34, RPL35, RPL35A, RPL36, RPL36A, RPL37, RPL37A, RPL38, RPL39, RPL4, RPL41, RPL5, RPL6, RPL7, RPL7A, RPL8, RPL9, RPLP0, RPLP1, RPLP2, RPS10, RPS11, RPS12, RPS13, RPS14, RPS15, RPS15A, RPS16, RPS17, RPS18, RPS19, RPS2, RPS20, RPS21, RPS23, RPS24, RPS25, RPS26, RPS27, RPS27A, RPS28, RPS29, RPS3, RPS3A, RPS4X, RPS4Y1, RPS5, RPS6, RPS7, RPS8, RPS9, RPSA, SARNP, SMG1, SMG5, SMG6, SMG7, SMG8, SMG9, SYF2, THOC1, THOC2, THOC3, THOC5, THOC6, THOC7, UBA52, UPF1, WDR70, YJU2, ZC3H11A.
- UPF3B is functionally linked, without direction, to [same complex] CPSF1, CPSF2, CPSF3, CPSF4, CSTF1, CSTF2, CSTF2T, CSTF3, FIP1L1, PABPN1, PAPOLA, SYMPK, U2AF1, U2AF1L4, U2AF2, UPF2, UPF3A, WDR33.
- UPF3B is functionally linked, without direction, to [shared input] DCP1A, PNRC2.